ferredoxin:thioredoxin reductase (EC 1.8.7.2): catalytic mechanism

Ferredoxin:thioredoxin reductase (FTR) transfers the light-generated redox signal received by the chloroplast [Fe2S2]2+,+ ferredoxin (Fdx) to thioredoxins (Trxs), as part of a redox regulatory system controlling the activity of a wide range of oxygenic photosynthesis enzymes in response to light. The active site consists of a [Fe4S4] cluster and an an adjacent redox-active disulphide. FTR converts two light-generated one-electron signals to one two-electron thiol signal which is then transmitted via dithiol/disulphide interchange reactions to specific enzymes which are critical to the regulation of the Calvin cycle. Phylogenetic analyses of genomic sequences revealed that the catalytic subunit of FTR originated in microaerophilic bacteria where it may have functioned in regulating CO2 fixation. Also, FTR may have been acquired by later-evolving species via horizontal gene transfer. FTR-like enzymes, for example FDR, with structural and functional diversity have evolved to meet ecological needs.
Reference protein: Ferredoxin-thioredoxin reductase, catalytic chain, ftrC (Q55389) of Synechocystis sp. (strain ATCC 27184 / PCC 6803 / Kazusa)
Reaction: L-cystine residue (CHEBI:50058) + 2 hydron (CHEBI:15378) + 2 di-mu-sulfido-diiron(1+) (CHEBI:33738) => 2 L-cysteine residue (CHEBI:29950) + 2 di-mu-sulfido-diiron(2+) (CHEBI:33737)

Catalytic residues:
- His87 (His86 in PDB 1dj7 chain A, CATH 3.90.460.10): electrostatic stabiliser, proton donor
- Cys86 (Cys85 in PDB 1dj7 chain A, CATH 3.90.460.10): metal ligand
- Cys88 (Cys87 in PDB 1dj7 chain A, CATH 3.90.460.10): activator, covalent catalysis, electrofuge, electrophile, hydrogen bond donor, metal ligand, nucleofuge, nucleophile, proton acceptor, proton donor
- Cys58 (Cys57 in PDB 1dj7 chain A, CATH 3.90.460.10): electrofuge, electrophile, metal ligand, nucleofuge, nucleophile, proton acceptor, proton donor
- Cys56 (Cys55 in PDB 1dj7 chain A, CATH 3.90.460.10): electrofuge, electrophile, hydrogen bond acceptor, metal ligand
- Cys77 (Cys76 in PDB 1dj7 chain A, CATH 3.90.460.10): metal ligand
- Cys75 (Cys74 in PDB 1dj7 chain A, CATH 3.90.460.10): metal ligand

Mechanism proposal 1 (rating 2 of 3): In an alternative and equally viable mechanism, FTR is reduced by two electrons prior to interaction with Trx. The first single-electron-reduction forms a transient intermediate which is then further reduced to yield the two-electron-reduced species. The strong H-bonding interaction between formed by Cys87 frees Cys57 for nucleophilic attack of Trx. His86 is proposed to play a role in stabilising the two-electron intermediate via interaction with Cys87. This mechanism is very similar to that found in the more extensively studied nucleotide-dependent disulphide reductases.
Step 1. The interaction between the cluster and Cys87 promotes charge build-up at the unique Fe site in the resting enzyme, priming the active site for one-electron reduction from ferredoxin leading to cleavage of the disulphide and attachment of Cys87 to the cluster. Overall one-electron oxidation of the cluster to [Fe4S4]3+.
Step 2. Further one-electron reduction and release of Cys87.
Step 3. Cys57 performs a nucleophilic attack on the thioredoxin disulphide to form an FTR/Trx heterodisulphide intermediate. This is facilitated by a hydrogen bond between Cys87 and Cys55.
Step 4. Cys87 reforms the active site disulphide with concomitant cleavage of the heterodisulphide intermediate.
Chemical components: native state of cofactor regenerated, enzyme-substrate complex formation, intermediate terminated, native state of enzyme regenerated, bimolecular nucleophilic substitution, overall product formed, enzyme-substrate complex cleavage, electron transfer, substitution (not covered by the Ingold mechanisms), intermediate formation, cofactor used, coordination to a metal ion, decoordination from a metal ion, proton transfer
References: Spectroscopic characterization of site-specific [Fe(4)S(4)] cluster chemistry in ferredoxin:thioredoxin reductase: implications for the catalytic mechanism. (PMID:15984889); Role of histidine-86 in the catalytic mechanism of ferredoxin:thioredoxin reductase. (PMID:19132843)

Mechanism proposal 2 (rating 2 of 3): One-electron reduction mechanism, formally viewed as two-electron reduction of the disulphide with concurrent one-electron oxidation of the cluster due to coordination of an additional cysteinate ligand. This anchors one of the active-site thiol ligands via cluster coordination while freeing the other thiol for nucleophilic attack of the Trx disulphide to form an FTR/Trx heterodisulphide intermediate. A subsequent one-electron reduction reduces the cluster to [Fe4S4]2+ and releases the electron-transfer thiol to reform the active-site disulphide with concomitant cleavage of the heterodisulphide and formation of the reduced dithiol form of Trx. Note, this mechanism is analogous to that followed by an FTR-like enzyme "FDR".
Step 1. The interaction between the cluster and Cys87 promotes charge build-up at the unique Fe site in the resting enzyme, priming the active site for one-electron reduction from ferredoxin leading to cleavage of the disulphide and attachment of Cys87 to the cluster. Overall one-electron oxidation of the cluster to [Fe4S4]3+.
Step 2. Cys57 performs a nucleophilic attack on the thioredoxin disulphide to form an FTR/Trx heterodisulphide intermediate.
Step 3. Protonation of Trx thiol.
Step 4. One-electron reduction of the cluster to [Fe4S4]2+ and release of Cys87.
Step 5. Cys87 reforms the active site disulphide with concomitant cleavage of the heterodisulphide intermediate.
Step 6. Trx thiol protonation, forming the reduced dithiol product.
Chemical components: enzyme-substrate complex formation, native state of cofactor regenerated, intermediate terminated, native state of enzyme regenerated, bimolecular nucleophilic substitution, overall product formed, enzyme-substrate complex cleavage, decoordination from a metal ion, electron transfer, substitution (not covered by the Ingold mechanisms), cofactor used, coordination to a metal ion, intermediate formation, proton transfer
References: Spectroscopic characterization of site-specific [Fe(4)S(4)] cluster chemistry in ferredoxin:thioredoxin reductase: implications for the catalytic mechanism. (PMID:15984889); Role of histidine-86 in the catalytic mechanism of ferredoxin:thioredoxin reductase. (PMID:19132843); Ferredoxin:thioredoxin Reductase: Disulfide Reduction Catalyzed via Novel Site-specific [4Fe-4S] Cluster Chemistry. (PMID:16328791); Structural and Biochemical Characterization of a Ferredoxin:Thioredoxin Reductase-like Enzyme from Methanosarcina acetivorans. (PMID:25915695)
